Possible Caenorhabditis elegans genes, matched automatically to the figure's text: atfs-1, jnk-1, ubl-5, dve-1, haf-1

Caption: Mitochondrial unfolded protein response (UPRMT) in C. elegans and mammals. (A) In C. elegans, mis-folded proteins are degraded by the ClpP protease and the cleaved products are exported to the cytosol through the HAF-1 peptide exporter. These peptides serve as a signal for activation of transcription factor, ATFS-1. Subsequently, ATFS-1 activates Ubl-5 to form a complex with transcription factor Dve-1 to transcriptionally activate UPRMT genes. (B) Currently, the signaling pathways involved in the UPRMT in response to mitochondrial protein stress are not completely defined in mammals. The accumulation of mis-folded proteins has been shown to activate the UPRMT through the Jnk/c-Jun pathway. In response to mis-folded proteins, protein kinase R (PKR) is activated and activates the nuclear translocation of Jnk via phosphorylation, which activates the transcription factor, c-Jun. Activated c-Jun in turn binds to the activation protein-1 (AP-1) element to initiate the transcription of CHOP. Subsequently, CHOP and co-transcriptional activator, C/EBPβ, induce the expression of UPRMT genes. Interestingly, activation of the Jnk/c-Jun pathway requires the ClpP protease suggesting that cleaved peptides could potentially serve as an initial signal for the induction of the UPRMT.
Paper: Mitochondrial stress signaling in longevity: A new role for mitochondrial function in aging. Shauna Hill, et al. Redox Biol. 2014;2:936-944. PMC4143811, F2
Pathway figure: Mitochondrial unfolded protein response (UPRMT) in C
